Transcription factor: Xpc (xeroderma pigmentosum, complementation group C)
Species: Mus musculus
Database: TRRUST v2
Content: regulatory links found by sentence-based text mining and checked by hand

Targets, direction not stated (1):
- Cetn2 (centrin 2): PMID 24607542
